Testosterone
Bos taurus, Comparative Toxicogenomics Database, MeSH D013739

Testosterone results in increased expression of mRNA:
- CYP19A1, FSHR (PMID 16641147)

Testosterone results in decreased expression of mRNA:
- CYP17A1 (PMID 15625562)

Interactions in context:
- [Testosterone co-treated with estradiol 3-benzoate] results in increased expression of AR mRNA (PMID 16023321)
- Fulvestrant inhibits the reaction [[Testosterone co-treated with FSHB protein] results in increased expression of CYP19A1 mRNA] (PMID 16641147)
- Fulvestrant inhibits the reaction [Testosterone results in increased expression of CYP19A1 mRNA] (PMID 16641147)
- N-(2-(4-bromocinnamylamino)ethyl)-5-isoquinolinesulfonamide inhibits the reaction [[Testosterone co-treated with FSHB protein] results in increased expression of CYP19A1 mRNA] (PMID 16641147)
- [Testosterone co-treated with FSHB protein] results in increased expression of CYP19A1 mRNA (PMID 16641147)
- [Testosterone co-treated with estradiol 3-benzoate] results in decreased expression of DBI mRNA (PMID 16023321)
- [Testosterone co-treated with estradiol 3-benzoate] results in increased expression of ESR1 mRNA (PMID 16023321)
- N-(2-(4-bromocinnamylamino)ethyl)-5-isoquinolinesulfonamide inhibits the reaction [[Testosterone co-treated with FSHB protein] results in increased expression of FSHR mRNA] (PMID 16641147)
- [Testosterone co-treated with FSHB protein] results in increased expression of FSHR mRNA (PMID 16641147)
- bicalutamide inhibits the reaction [Testosterone results in increased expression of FSHR mRNA] (PMID 16641147)
- GH protein results in decreased abundance of Testosterone (PMID 1748001)
- [Testosterone co-treated with estradiol 3-benzoate] results in decreased expression of HMGCS1 mRNA (PMID 16023321)
- [Testosterone co-treated with estradiol 3-benzoate] results in decreased expression of HPGD mRNA (PMID 16023321)
- [Testosterone co-treated with estradiol 3-benzoate] results in increased expression of MAF mRNA (PMID 16023321)
- [Testosterone co-treated with estradiol 3-benzoate] results in decreased expression of SPDEF mRNA (PMID 16023321)
